Complex: ITGA5-ITGB3-COL6A3 complex
Species: Homo sapiens
Database: CORUM
Synonyms: integrin complex
Functions: protein binding; plasma membrane; cell adhesion; extracellular matrix
Purification: affinity chromatography technology
Reference: PMID 8387021

Subunits (3):
- ITGB3 (integrin subunit beta 3): Integrin beta-3
- COL6A3 (collagen type VI alpha 3 chain): Collagen alpha-3(VI) chain
- ITGA5 (integrin subunit alpha 5): Integrin alpha-5
